# WNK2
Organism: Homo sapiens
Identifier: Q9Y3S1
Protein name: Serine/threonine-protein kinase WNK2

Regulation collected from pathway and interaction resources:
CREB1 (Cyclic AMP-responsive element-binding protein 1) activates WNK2 [SPIKE; PMID 20864035]
CUL3+RBX1+SKP1 complex inhibits WNK2 [SIGNOR; PMID 23838290]
KLHL2 (Kelch-like protein 2) inhibits WNK2 [ELM, SIGNOR; PMID 23838290]
Binding partners, no direction known: ABL1 [DOMINO, SPIKE; PMID 17474147]; FYN [DOMINO, SPIKE; PMID 17474147]; YWHAZ [HINT, SPIKE; PMID 35271311, 20936779]

Intercellular roles and location: intracellular, plasma membrane, receptor